PLSCR3 (Homo sapiens): relations recorded in PhosphoSitePlus

PLSCR3 has its phosphorylation controlled by PRKCD [PMID 16267027].